Ortholog: stage V sporulation protein D (sporulation-specific penicillin-binding protein)
KEGG ortholog K08384
Symbol: spoVD

## Pathways
  Peptidoglycan biosynthesis (map00550)
  Metabolic pathways (map01100)

## Functional classification
  KEGG Orthology (KO) > Brite Hierarchies > Protein families: metabolism > Peptidoglycan biosynthesis and degradation proteins
  Peptidoglycan biosynthesis and degradation proteins > Peptidoglycan biosynthesis and degradation > DD-Transpeptidase (Class B PBP)

## Genes in model organisms
  Bacillus subtilis subsp. subtilis 168: spoVD

## Cross-references
  COG: COG0768
  GO: 0008658

## References
  Daniel RA et al. The Bacillus subtilis spoVD gene encodes a mother-cell-specific penicillin-binding protein required for spore morphogenesis. J Mol Biol 235:209-20 (1994) PMID:8289242
